Text mining of the figure suggests these Homo sapiens genes: ELL, ACE, CIT

Caption: Glycolysis/gluconeogenesis (green), oxidative pentose phosphate pathway (orange), tricarboxylic acid cycle (TCA, pink), anaplerotic reactions (blue), and biosynthesis (grey). Standard abbreviations are used for the amino acids. Metabolite abbreviations: ACCOA, acetyl-CoA; ACE, acetate; CHO, chorismate; E4P, d-erythrose 4-phosphate; F6P, d-fructose 6-phosphate; FBP, d-fructose 1,6-bisphosphate; FUM, fumarate; G6P, d-glucose 6-phosphate; GA3P, glyceraldehyde 3-phosphate; GLX, glyoxylate; GLYC, glycerol; ICIT, isocitrate/citrate; KIV, 2-oxoisovalerate; MALOAA, l-malate-oxaloacetate; OXG, 2-oxoglutarate; R5P,α- d -ribose 5-phosphate/l -ribulose 5-phosphate/l-xylulose 5-phosphate; PEP, phosphoenolpyruvate; PGA, 2-phospho- d -glycerate/3-phospho- d-glycerate; PYR, pyruvate; S7P, sedoheptulose 7-phosphate; SUC, succinate; SUCCOA, succinyl-CoA. Enzyme abbreviations: CS: citrate synthase; ENO: enolase; FBA: fructose-bisphosphate adolase; FBP: fructose-bisphosphatase; FUM:fumurase; GAPA: glyceraldehyde 3-phosphate dehydrogenase; GND: 6-phosphogluconate dehydrogenase; ICL: isocitrate lyase; ICDH: isocitrate dehydrogenase NADP-dependent; KOR/KGD: α-ketoglutarate ferredoxin oxidoreductase/α-ketoglutarate decarboxylase;MEZ/PCA: malic enzyme/pyruvate carboxylase: MDH: malate dehydrogenase; MS: malate synthase; PCK: phosphoenolpyruvate carboxykinase; PDH: pyruvate dehydrogenase; PGI: glucose phosphate isomerase; PYK: pyruvate kinase;SDH: succinate dehydrogenase; SCS: Succinyl CoA synthetase; TAL: transaldolase; TKT1/2: transketolase. Explicit names are also given in . The picture was generated with Omix, an editor for biochemical networks and visualization tool [http://www.13cflux.net/omix].
Paper: 13C Metabolic Flux Analysis Identifies an Unusual Route for Pyruvate Dissimilation in Mycobacteria which Requires Isocitrate Lyase and Carbon Dioxide Fixation. Dany J. V. Beste, et al. PLoS Pathog. 2011 Jul;7(7):e1002091. PMC3141028, F4
Pathway figure: 13C Metabolic Flux Analysis Identifies an Unusual Route for Pyruvate Dissimilation in Mycobacteria which Requires Isocitrate Lyase and Carbon Dioxide Fixation
